A KEGG ortholog group

[Functional classification]
- KEGG Orthology (KO) > Brite Hierarchies > Protein families: genetic information processing > DNA repair and recombination proteins
- Enzymes > 3. Hydrolases > 3.6  Acting on acid anhydrides > 3.6.1  In phosphorus-containing anhydrides > 3.6.1.58  this ortholog
- DNA repair and recombination proteins > Eukaryotic type > Other factors with a suspected DNA repair function > Modulation of nucleotide pools

The ortholog described above: 8-oxo-dGDP phosphatase
KEGG ortholog K17817
Symbol: NUDT18, MTH3
EC: 3.6.1.58

[Genes in model organisms]
- Homo sapiens (human): NUDT18
- Mus musculus (house mouse): Nudt18
- Drosophila melanogaster (fruit fly): CG10898
- Caenorhabditis elegans (nematode): ndx-1
- Rattus norvegicus (rat): Nudt18
- Danio rerio (zebrafish): nudt18

[Cross-references]
- GO: 0044715

[References]
- Takagi Y et al. Human MTH3 (NUDT18) protein hydrolyzes oxidized forms of guanosine and deoxyguanosine diphosphates: comparison with MTH1 and MTH2. J Biol Chem 287:21541-9 (2012) doi:10.1074/jbc.M112.363010
